A lipid-related gene of Mus musculus (LIPID MAPS Proteome Database).

EC Number: 1.3.8.7
Summary: This gene encodes a homotetrameric mitochondrial flavoprotein and is a member of the acyl-CoA dehydrogenase family. Members of this family catalyze the first step of fatty acid beta-oxidation, forming a C2-C3 trans-double bond in a FAD-dependent reaction. As beta-oxidation cycles through its four steps, each member of the acyl-CoA dehydrogenase family works at an optimum fatty acid chain-length. This enzyme has its optimum length between C6- and C12-acylCoA. In mice, deficiency of this gene can cause neonatal mortality as well as fasting and cold intolerance. This gene has multiple, intronless pseudogenes. [provided by RefSeq, Nov 2012]
Catalytic Activity: A medium-chain acyl-CoA + electron-transfer flavoprotein = a medium-chain trans-2,3-dehydroacyl-CoA + reduced electron-transfer flavoprotein.
Cofactor: Name=FAD; Xref=ChEBI:CHEBI:57692; Evidence={ECO:0000250};
Function: This enzyme is specific for acyl chain lengths of 4 to 16.
Pathway: Lipid metabolism; mitochondrial fatty acid beta- oxidation.
Ptm: Acetylation at Lys-307 and Lys-311 in proximity of the cofactor-binding sites reduces catalytic activity. These sites are deacetylated by SIRT3 (By similarity). {ECO:0000250}.
Similarity: Belongs to the acyl-CoA dehydrogenase family. {ECO:0000305}.
Subcellular Location: Mitochondrion matrix {ECO:0000250}.
Subunit: Homotetramer. {ECO:0000250}.
KEGG pathways: Carbon metabolism; PPAR signaling pathway
GO function: acyl-CoA dehydrogenase activity (ISS); flavin adenine dinucleotide binding (IEA); medium-chain-acyl-CoA dehydrogenase activity (IMP)
GO process: cardiac muscle cell differentiation (IMP); carnitine biosynthetic process (IEA); carnitine metabolic process (IMP); carnitine metabolic process, CoA-linked (IMP); fatty acid beta-oxidation (ISS); fatty acid beta-oxidation using acyl-CoA dehydrogenase (IMP); glycogen biosynthetic process (IMP); heart development (IMP); liver development (IMP); medium-chain fatty acid catabolic process (IEA); medium-chain fatty acid metabolic process (IMP); organic acid metabolic process (IMP); post-embryonic development (IMP); regulation of gluconeogenesis (IMP); response to cold (IMP); response to starvation (IMP)
GO component: axon (IEA); extracellular vesicular exosome (IEA); mitochondrion (IDA); nucleus (IEA)
Domains: Acyl-CoA dehydrogenase, conserved site; Acyl-CoA dehydrogenase/oxidase C-terminal; Acyl-CoA dehydrogenase/oxidase, N-terminal; Acyl-CoA dehydrogenase/oxidase, N-terminal and middle domain; Acyl-CoA oxidase/dehydrogenase, central domain

The entry described above is Acadm, acyl-Coenzyme A dehydrogenase, medium chain (Mus musculus).